Organism: Aromatoleum aromaticum
Category: Metabolic

## Summary
Benzoate, an environmental pollutant, is utilized by bacteria such as Aromatoleum aromaticum to yield energy and carbon. While the precise transport mechanisms remain under research, it is proposed that benzoate is transported across the cell membrane passively or actively via transport proteins such as permeases and porins. Benzoate is then converted to benzoyl-CoA by benzoate-CoA ligase. Benzoyl-CoA then undergoes further degradation, catalyzed by enzymes like benzoyl-CoA reductase, leading to the formation of intermediate cyclohexane compounds which are ultimately converted into central metabolites that can enter the citrate cycle for further energy generation

## Proteins
MFS transporter; Reductase

## Genes in the diagram
benK, bclA, bcrC, had, oah, fadB, gcdH, fadA

## Compounds and other labels in the diagram
3-Hydroxypimelyl-CoA; 3-Oxopimelyl-CoA; 6-Oxocyclohex-1-ene-1-carboxyl-CoA; Acetoacetyl-CoA; Acetyl-CoA; Adenosine diphosphate; Adenosine monophosphate; Adenosine triphosphate; Benzoyl-CoA; Carbon dioxide; Coenzyme A; Crotonoyl-CoA; diphosphate; FAD; Fatty acid; Glutaryl-CoA; Hydrogen Ion; NAD; NADH; NADP; NADPH; Oxidized ferredoxin; Phosphate; Reduced ferredoxin; Water

Pathway: Benzoate degradation I (PW248089)